Reaction class: C1b-C1x:O2b+*-*+C1x:C2b-C1z; C2b-C1x:*-*:C1b+C2c-C1x+C1z; C2b-C1x:C2c+*-*+C1x:C1b-C1x; C2b-C1z:*+*-C1z+O1a:C1b+C2c-C1x+C1y; C2c-C1y:*-*:C1a+C1b+C2b-C1a+C1x+C1z; C2c-C1z:*-C1z:C1a+C1b+C2b-C1a+C1x+C1x
KEGG reaction class RC02183 (atom-type changes at the reaction centre, the different atoms and the matched atoms)

Substrate-product pairs:
  trans,trans-Farnesyl diphosphate / Geosmin

Reactions:
  trans,trans-Farnesyl diphosphate + 2 H2O <=> Geosmin + Diphosphate + Acetone (R08543)

Orthologs:
  germacradienol/geosmin synthase [EC:4.2.3.22 4.2.3.75 4.1.99.16] (K10187)
